(2S)-2-hydroxy-3-oxo-4-(phosphonatooxy)butanoate (cpd32302) in ModelSEED biochemistry

formula C4H4O8P, charge -3, mass 211.045; SMILES O=C([O-])[C@@H](O)C(=O)COP(=O)([O-])[O-]; InChIKey SMTGVDDLBJESIT-VKHMYHEASA-K

Synonyms: 3-dehydro-4-O-phospho-L-erythronate; 3-dehydro-4-phospho-D-threonate; 3-dehydro-4-phospho-L-erythronate

MetaCyc CPD-19880; ChEBI 136592

Formed in:
- NAD + (2S,3R)-2,3-dihydroxy-4-(phosphonooxy)butanoate <=> NADH + H+ + (2S)-2-hydroxy-3-oxo-4-(phosphonatooxy)butanoate (rxn41472)
- ATP + (2S)-2,4-dihydroxy-3-oxobutanoate <=> ADP + H+ + (2S)-2-hydroxy-3-oxo-4-(phosphonatooxy)butanoate (rxn46865)
Consumed in:
- H+ + (2S)-2-hydroxy-3-oxo-4-(phosphonatooxy)butanoate => CO2 + Glycerone-phosphate (rxn43321)